Pathway figure: Unfolded protein response (UPR), autophagy and coronavirus (CoV) infections
Paper: The Unfolded Protein Response and Autophagy on the Crossroads of Coronaviruses Infections. Elisa B. Prestes, et al. Front Cell Infect Microbiol. 2021;11:668034. PMC8113818, F2
Automatic matches of the figure's words to Homo sapiens gene names (unchecked): ATG14, ATF6, ATG5

Caption: Unfolded protein response (UPR), autophagy and coronavirus (CoV) infections. This figure represents data obtained by using different cell models infected by CoV viruses mouse hepatites virus (MHV), infectious bronchitis virus (IBV), SARS-CoV or SARS-CoV-2. CoV infection begins when the viral S protein attaches to its complementary host receptor, allowing the virus to enter the host cells by endocytosis or direct fusion of the viral envelop with the host membrane. The process of SARS-CoV2 virus entry and uncoating (1) downregulates AMPK and reduces phosphorylation of ATG14, disrupting the autophagy flux, while simultaneously inhibiting mTORC1, which promotes autophagy. Once inside the cell, the viral positive-sense RNA is translated (2) and the virus induces massive rearrangement of the intracellular membrane network to generate double membrane vesicles (DMVs) (3). CoV-induced DMVs may originate from late endosomes, autophagosomes or vesicles from the early secretory pathway. MHV-induced autophagy was impaired in cells lacking ATG5, which displayed a deranged morphology of the membranes and decreased viral yield. Nonlipidated LC3 extensively colocalizes with DMV protein markers and downregulation of LC3 protects cells from CoV infection as result of defects in DMVs biogenesis. CoV replication occurs within DMVs and transmembrane structural proteins (S, M and E) are synthesized in the ER (4). Non-structural protein NSP6 from IBV, MHV and SARS-CoV are localized in the ER and participate in autophagosome formation via omegasomes, which could be used for DMV formation. Finally, new viral particles are transported to the ER-Golgi intermediate compartment (ERGIC) for assembly (5) and exported through secretory pathway in smooth-wall vesicles, which ultimately fuse with the plasma membrane to release the mature virus (6). A high demand for membranes for DMV formation and virion exocytosis contributes to ER stress. MHV activates PERK/eIF2α and IRE1 and target genes from these two branches are detected upon infection. Cleavage of ATF6 can also be observed but no target genes are detected subsequently.
